Reaction: S-adenosyl-L-methionine [side 1] = S-adenosyl-L-methionine [side 2]
Mass and charge balanced. Transport between compartments.
Compounds:
- S-adenosyl-L-methionine (MNXM1363767; chebi:59789), C15H23N6O5S, charge 1, SMILES C[S+](CC[C@H]([NH3+])C(=O)[O-])C[C@H]1O[C@@H](N2C=NC3=C2N=CN=C3N)[C@H](O)[C@@H]1O

The same reaction in each source database:
- BiGG: S-Adenosyl-L-methionine [endoplasmic reticulum] = S-Adenosyl-L-methionine [cytosol]
- BiGG: S-Adenosyl-L-methionine [extracellular] = S-Adenosyl-L-methionine [cytosol]
- BiGG: S-Adenosyl-L-methionine [chloroplast] = S-Adenosyl-L-methionine [cytosol]
- BiGG: S-Adenosyl-L-methionine [Golgi] = S-Adenosyl-L-methionine [cytosol]
- BiGG: S-Adenosyl-L-methionine [mitochondrion] = S-Adenosyl-L-methionine [cytosol]
- BiGG: S-Adenosyl-L-methionine [nucleus] = S-Adenosyl-L-methionine [cytosol]
- BiGG: S-Adenosyl-L-methionine [model boundary] = S-Adenosyl-L-methionine [extracellular]
- ModelSEED: S-Adenosyl-L-methionine [inside] = S-Adenosyl-L-methionine [outside]
- ModelSEED: S-Adenosyl-L-methionine [outside] = S-Adenosyl-L-methionine [inside]
- VMH: S-Adenosyl-L-methionine [cytosol] => S-Adenosyl-L-methionine [endoplasmic reticulum]
- VMH: S-Adenosyl-L-methionine [cytosol] => S-Adenosyl-L-methionine [extracellular]
- VMH: S-Adenosyl-L-methionine [cytosol] => S-Adenosyl-L-methionine [mitochondrion]
- VMH: S-Adenosyl-L-methionine [extracellular] => S-Adenosyl-L-methionine [periplasm]
- VMH: S-Adenosyl-L-methionine [cytosol] => S-Adenosyl-L-methionine [nucleus]

Names: S-Adenosyl-L-methionine intracellular diffusion; Transport of S-Adenosyl-L-Methionine, Paracellular Transport; S-adenosyl methionine transport from the cytosol to the plastid; S-Adenosyl-L-methionine transport (Golgi); S Adenosyl L methionine reversible transport mitochondrial; S-Adenosyl-L-methionine transport, nucleus; S Adenosyl L methionine exchange; TRANS-RXNBWI-115551.cm; S-Adenosyl-L-methionine transport; S-adenosyl-L-methionine transport; TRANS-RXNBWI-115551.cd; TRANS-RXNBWI-115551.ce; Transport of S-adenosyl-L-methionine; R_AMETtn; TR_met1104_c_r; TR_met1104_c_v; R_AMETtg

Source identifiers: BiGG AMETr, BiGG AMETt, BiGG AMETt_h, BiGG AMETtg, BiGG AMETtm, BiGG AMETtn, BiGG EX_amet_e, ModelSEED rxn09784, ModelSEED rxn09826, ModelSEED rxn29883, ModelSEED rxn32578, ModelSEED rxn32583, ModelSEED rxn34146, ModelSEED rxn34470, VMH AMETr, VMH AMETt, VMH AMETtd, VMH AMETtex, VMH AMETtn
MetaNetX MNXR198603
